RHEA:28947: L-arabinose(in) + H(+)(out) = L-arabinose(out) + H(+)(in)

Left side:
- L-arabinose [L-arabinopyranose] (inside): CHEBI:17535; formula C5H10O5, charge 0; SMILES OC1OC[C@H](O)[C@H](O)[C@H]1O
- H(+) [hydron] (outside): CHEBI:15378; formula H, charge 1; SMILES [H+]
Right side:
- L-arabinose [L-arabinopyranose] (outside): CHEBI:17535; formula C5H10O5, charge 0; SMILES OC1OC[C@H](O)[C@H](O)[C@H]1O
- H(+) [hydron] (inside): CHEBI:15378; formula H, charge 1; SMILES [H+]
Reaction SMILES (left to right): OC1OC[C@H](O)[C@H](O)[C@H]1O.[H+]>>OC1OC[C@H](O)[C@H](O)[C@H]1O.[H+]
Status: approved, transport across a membrane, chemically balanced.
Cross-references: EcoCyc TRANS-RXN-40; MetaCyc TRANS-RXN-40

Literature: PMID:10094697, PMID:22952739
